MNXR102601: Phosphatidylglycerol synthase (n-C18 4)

Reaction: CMP (MNXM1103302) + Phosphatidylglycerophosphate (dioctadec-6-9-12-15-tetraenoyl, n-C18 4) (MNXM148429) = CDP-1,2-dioctadec-6-9-12-15-tetraenoylglycerol (MNXM148134) + sn-glycerol 3-phosphate (MNXM66)
Not balanced or not checked.

The same reaction in each source database:
- BiGG PGSA184_6_9_12_15 (Phosphatidylglycerol synthase (n-C18 4)): CMP C9H12N3O8P + H+ + Phosphatidylglycerophosphate (dioctadec-6-9-12-15-tetraenoyl, n-C18 4) = Glycerol 3-phosphate + CDP-1,2-dioctadec-6-9-12-15-tetraenoylglycerol
